CBM (Carma1-Bcl10-Malt1)
Signalling relations curated in SPIKE. Organism: Homo sapiens.
CARD11-BCL10-MALT1 connects T-cell receptor (TCR) signalling to the canonical IkappaB kinase (IKK)/NF (nuclear factor)-kappaB pathway

Complex with members: BCL10, MALT1, CARD11
Downstream: CBM activates (+) IKK by physical interaction, acting on IKBKB [Riha 2010, PMID 21487479] [Sommer 2005, PMID 16356855]
Interacts with: CSNK1A1 (IP) [PMID 19118383]